CTR9: innate immunity interactions
Curated in InnateDB. Organism: Homo sapiens.

CTR9 physically interacts with FGG (physical interaction; FGG dna). chromatin immunoprecipitation assays, liver cancer cell, PMID 17911113
GAPDH physically interacts with CTR9 (physical interaction; GAPDH dna). chromatin immunoprecipitation assays, liver cancer cell, PMID 17911113